Possible Homo sapiens genes, matched automatically to the figure's text: GAL, GLA, UST, CS

Caption: Biosynthesis of heparin/heparan sulfate and chondroitin sulfates. A. Synthesis of the tetrasaccharide linker region. B. Polymerization and modification pathway of heparin/heparan sulfates. C. Polymerization and modification pathway of chondroitin sulfates.
Paper: Heparin and related polysaccharides: Synthesis using recombinant enzymes and metabolic engineering. Matthew Suflita, et al. Appl Microbiol Biotechnol. ;99(18):7465-7479. PMC4546523, F2
Pathway figure: Biosynthesis of heparin/heparan sulfate and chondroitin sulfates
